Pathway figure: Identification and Characterization of Regulatory Pathways Controlling Dormancy Under Lower Temperature in Alfalfa (Medicago sativa L.)
Paper: Identification and Characterization of Regulatory Pathways Controlling Dormancy Under Lower Temperature in Alfalfa (Medicago sativa L.). Jingfu Liu, et al. Front Plant Sci. 2022;13:872839. PMC9201922, F6

Caption: MapMan display of the coordinated changes in the expression levels of genes involved in the ubiquitin-dependent degradation pathway in different dormancy varieties of alfalfa under LT. Shown are DEGs in (D + LT)/D (A) and (ND + LT)/ND (B) under LT condition. Squares represent DEGs, red and blue indicate up- and downregulated genes, respectively. dormancy (D), non-dormancy (ND).
